A KEGG ortholog group

Pathways
  Meiosis - yeast (map04113)

This ortholog is monopolin complex subunit MAM1.
KEGG ortholog K12774
Symbol: MAM1

Genes in model organisms
  Saccharomyces cerevisiae (budding yeast): MAM1

References
  Barr FA et al. Polo-like kinases and the orchestration of cell division. Nat Rev Mol Cell Biol 5:429-40 (2004) doi:10.1038/nrm1401
  Toth A et al. Functional genomics identifies monopolin: a kinetochore protein required for segregation of homologs during meiosis i. Cell 103:1155-68 (2000) doi:10.1016/S0092-8674(00)00217-8
